Epoprostenol
Ovis aries, Comparative Toxicogenomics Database, MeSH D011464

Epoprostenol results in increased expression of mRNA:
- H6PD, HSD11B1 (PMID 22205698)

Epoprostenol results in decreased expression of mRNA:
- HSD11B2 (PMID 22205698)

Interactions in context:
- Epoprostenol results in increased expression of and results in increased activity of HSD11B1 protein (PMID 22205698)
